enabled by CPX-544 Scer
Organism: Saccharomyces cerevisiae S288C
Type: Gene Ontology causal activity model

Activities:
1. adenyl-nucleotide exchange factor activity, enabled by CPX-544 [PMID 41231947]

Gene products: CPX-544